LysW-gamma-L-alpha-aminoadipate (cpd21126) in ModelSEED biochemistry

formula C11H15N2O7R, charge -2; SMILES *[NH2+][C@@H](CCC(=O)N[C@@H](CCCC(=O)[O-])C(=O)[O-])C(=O)[O-]

Synonyms: C-terminal-L-glutamyl-gamma-L-alpha-aminoadipate(3-); C-terminal-gamma-L-glutamyl-L-2-aminoadipate group; LysW-Alpha-Aminoadipate; [LysW]-L-2-aminoadipate; an [amino-group carrier protein]-C-terminal-[N-(1,4-dicarboxybutan-1-yl)-L-glutamine]; an [amino-group carrier protein]-C-terminal-[N-(1,4-dicarboxybutyl)-L-glutamine]; an [amino-group carrier protein]-C-terminal-gamma-(L-2-aminoadip-2-yl)-L-glutamate

KEGG C19886; MetaCyc LysW-Alpha-Aminoadipate; ChEBI 78503

Formed in:
- ATP + L-2-Aminoadipate + alpha-Aminoadipate carrier protein LysW <=> ADP + Phosphate + H+ + LysW-gamma-L-alpha-aminoadipate (rxn16617, EC 6.3.2.-, 6.3.2.43)
Consumed in:
- ATP + LysW-gamma-L-alpha-aminoadipate <=> ADP + LysW-gamma-L-alpha-aminoadipyl 6-phosphate (rxn16618, EC 2.7.2.-, 2.7.2.a)